C5a-C6a:S2a+*-*+O6a:O5a+R-O6a+R
KEGG reaction class RC00281 (atom-type changes at the reaction centre, the different atoms and the matched atoms)

[Substrate-product pairs]
  Acyl-CoA / Carboxylate
  Acyl-CoA / Fatty acid anion
  Carboxylate / S-Acylglutathione

[Reactions]
  Acyl-CoA + H2O <=> CoA + Carboxylate (R00383)
  Acyl-CoA + Acetate <=> Fatty acid anion + Acetyl-CoA (R00393)
  GTP + Carboxylate + CoA <=> GDP + Orthophosphate + Acyl-CoA (R00394)
  S-Acylglutathione + H2O <=> Carboxylate + Glutathione (R00547)
